Uracil
Oryzias latipes, Comparative Toxicogenomics Database, MeSH D014498

Effects on cell and tissue processes:
- [bisphenol A affects uracil metabolic process] which results in decreased abundance of Uracil, in Ovary (PMID 37581432)
